CDK7: pathway-derived functional interactions
Reactome functional interaction network. Organism: Homo sapiens.

- CDK7 acts on [activation] CBFB, GATA1, GATA2, GATA3, LDB1, LMO1, LMO2, RARA, RARG, RUNX1, TAL1, TCF12, TCF3.
- CDK7 acts on [catalysis, same complex, shared input] ELL2, ELL3, GTF2A1, GTF2A2, GTF2B, GTF2E1, GTF2E2, ICE1, ICE2, INTS1, INTS10, INTS11, INTS12, INTS13, INTS14, INTS2, INTS3, INTS4, INTS5, INTS6, INTS7, INTS8, INTS9, NABP1, NABP2, RPS27A, TAF1, TAF10, TAF11, TAF12, TAF13, TAF15, TAF1L, TAF2, TAF3, TAF4, TAF4B, TAF5, TAF6, TAF7, TAF9, TAF9B, TBP, UBA52, UBB, UBC, ZC3H8.
- CDK7 acts on [catalysis] CCNA2, CCNB1, CCND1, CCND2, CCND3, CDK1, CDK2, CDK4, CDK6, CDKN1A, CDKN1B.
- CDK7 acts on and is acted on by [activation, catalysis, same complex, shared input] ELL.
- CDK7 acts on and is acted on by [catalysis, same complex, same reaction, shared input] CCNH.
- CDK7 acts on and is acted on by [catalysis, same complex, shared input] ERCC2, ERCC3, GTF2F1, GTF2F2, GTF2H1, GTF2H2, GTF2H3, GTF2H4, GTF2H5, MNAT1, POLR2A, POLR2B, POLR2C, POLR2D, POLR2E, POLR2F, POLR2G, POLR2H, POLR2I, POLR2J, POLR2K, POLR2L.
- CDK7 is acted on by [activation, same complex, shared input] SUPT4H1, SUPT5H.
- CDK7 is acted on by [activation] CBX3, H3-3A, H3C1, H3C15, H4C1, PCF11, SSU72.
- CDK7 is acted on by [catalysis, same complex, shared input] CTDP1.
- CDK7 is acted on by [catalysis] LIG1, LIG3, XRCC1.
- CDK7 is acted on by [expression control] USF1, USF2.
- CDK7 is functionally linked, without direction, to [same complex, shared input] AFF4, AQR, CAVIN1, CCNK, CCNT1, CCNT2, CDC73, CDK12, CDK9, CETN2, CTR9, CUL4A, CUL4B, DDB1, DDB2, EAF1, EAF2, ELOA, ELOA2, ELOB, ELOC, ERCC1, ERCC4, ERCC5, ERCC6, ERCC8, ISY1, IWS1, LEO1, MLLT1, MLLT3, NCBP1, NCBP2, NELFA, NELFB, NELFCD, NELFE, PAF1, PARP1, PCNA, PHAX, POLD1, POLD2, POLD3, POLD4, POLK, POLR1A, POLR1B, POLR1C, POLR1D, POLR1E, POLR1F, POLR1G, POLR1H, POU2F1, POU2F2, PPIE, PRPF19, RAD23B, RBX1, RFC1, RFC2, RFC3, RFC4, RFC5, RNGTT, RNMT, RPA1, RPA2, RPA3, RPAP2, RPRD1A, RPRD1B, RPRD2, RRN3, RTF1, SFN, SKIC8, SNAPC1, SNAPC2, SNAPC3, SNAPC4, SNAPC5, SP1, SRRT, SSRP1, SUPT16H, SUPT6H, TAF1A, TAF1B, TAF1C, TAF1D, TAF8, TCEA1, TTF1, UBTF, USP7, UVSSA, XAB2, XPA, XPC, ZNF143, ZNF830.
- CDK7 is functionally linked, without direction, to [same reaction] MAPK14.
- CDK7 is functionally linked, without direction, to [shared input] COPS2, COPS3, COPS4, COPS5, COPS6, COPS7A, COPS7B, COPS8, GPS1.